ManR regulon
Staphylococcus capitis SK14, RegPrecise 3

Biological process: Mannose utilization
Effector: ManP, mannose-specific enzyme IIBCA PTS component; HPr, phosphocarrier protein
Regulator family: BglG
Regulator locus tag: STACA0001_1505
Regulog: ManR - Staphylococcaceae
Regulator type: Transcription factor
Regulation mode: activator
Size: 2 genes in 1 operons
Method: comparative genomics reconstruction; positions are relative to the first gene's start codon

Regulated operons:
Operon manP-manA
  Site: ATTGCCACTAATAACGGCAAT at -80 (score 7)
  manP (STACA0001_1506): PTS system, mannose-specific IIB component (EC 2.7.1.69) / PTS system, mannose-specific IIC component (EC 2.7.1.69) / PTS system, mannose-specific IIA component (EC 2.7.1.69)
  manA (STACA0001_1507): Mannose-6-phosphate isomerase (EC 5.3.1.8)
